Uchl1os PMID:23064229
Organism: Mus musculus
Type: Gene Ontology causal activity model
Gene products: Uchl1, Uchl1os

Activities in causal order:
1. activity of Uchl1os [PMID 23064229]
   is causally upstream of or within, positive effect (+) step 2 (translation) [PMID 23064229] (MN9D cells, co-transfected HEK cells)
2. translation
   input: Uchl1 [PMID 23064229]
3. activity of Uchl1os [PMID 23064229]
   part of: cellular response to xenobiotic stimulus [PMID 23064229]
4. activity of Uchl1 [PMID 23064229]
   part of: cellular response to xenobiotic stimulus [PMID 23064229]
5. ribosome binding, enabled by Uchl1 [PMID 23064229]
Other statements:
- Uchl1os (active in nucleus) [PMID 23064229]
- Uchl1os (located in cytoplasm) [PMID 23064229]